Operon: erpA
Species: Escherichia coli K-12 MG1655
Database: RegulonDB 14.5
Location: 176610-176954, forward strand
Promoter sequences: the transcription start is the capital letter

Genes in order:
1. erpA (b0156): iron-sulfur cluster insertion protein ErpA

Transcription units:
- erpA, from promoter erpAp, start -49 from erpA, sequence ggccgcatcagccagcgagaatacttgaacgaaataccagggtattagataatggcgattAttattgggttagaatttgcc; repressed by IscR. Unrated evidence.
